PITPNB (phosphatidylinositol transfer protein, beta)
Signalling relations curated in SPIKE. Organism: Homo sapiens.

Interacts with: IKBKE (Y2H) [PMID 17145710]; VHL (Y2H) [PMID 17145710]; LMO4 (Y2H) [PMID 15231748]